Hnrnpdl (MGI:MGI:1355299)
GO-CAM causal activity model. Organism: Mus musculus.

Annotated activities:
- Hnrnpdl has DNA binding [PMID 10717477]
- Hnrnpdl has RNA binding [PMID 10717477]
- Hnrnpdl acts causally upstream of or within mRNA metabolic process [PMID 10717477]
Other statements:
- Hnrnpdl (located in nucleus) [PMID 10717477]